An enzyme

This enzyme is Transferred to 2.5.1.47.
EC 4.2.99.8
Class: Lyases > Carbon-oxygen lyases > Other carbon-oxygen lyases

[Comment]
Transferred entry: cysteine synthase. Now EC 2.5.1.47, cysteine synthase

[History]
EC 4.2.99.8 created 1972, modified 1976, modified 1990, deleted 2002
